Phenylethylamine Degradation (MetaCyc pathway class)

ModelSEED biochemistry holds 4 reactions in this class.

Broader classes: Phenolic Compound Degradation; Amine and Polyamine Degradation; Aromatic Compound Degradation; Degradation/Utilization/Assimilation

Pathways whose reactions all fall in this class (2):
- phenylethylamine degradation I (3 reactions)
- phenylethylamine degradation II (3 reactions)